RHEA:59748: L-cysteinyl-[protein] + (5Z,8Z,11Z,14Z)-eicosatetraenoyl-CoA = S-(5Z,8Z,11Z,14Z-eicosatetraenoyl)-L-cysteinyl-[protein] + CoA

Left side:
- L-cysteinyl-[protein]: GENERIC:10131; reactive part L-cysteine residue (CHEBI:29950)
- (5Z,8Z,11Z,14Z)-eicosatetraenoyl-CoA [arachidonoyl-CoA(4−)]: CHEBI:57368; formula C41H62N7O17P3S, charge -4; SMILES CCCCC/C=C\C/C=C\C/C=C\C/C=C\CCCC(=O)SCCNC(=O)CCNC(=O)[C@H](O)C(C)(C)COP(=O)([O-])OP(=O)([O-])OC[C@H]1O[C@@H](n2cnc3c(N)ncnc32)[C@H](O)[C@@H]1OP(=O)([O-])[O-]
Right side:
- S-(5Z,8Z,11Z,14Z-eicosatetraenoyl)-L-cysteinyl-[protein]: GENERIC:15436; reactive part S-(5Z,8Z,11Z,14Z-eicosatetraenoyl)-L-cysteinyl residue (CHEBI:143202)
- CoA [coenzyme A(4−)]: CHEBI:57287; formula C21H32N7O16P3S, charge -4; SMILES CC(C)(COP(=O)([O-])OP(=O)([O-])OC[C@H]1O[C@@H](n2cnc3c(N)ncnc32)[C@H](O)[C@@H]1OP(=O)([O-])[O-])[C@@H](O)C(=O)NCCC(=O)NCCS
Reaction SMILES (left to right): *N[C@@H](CS)C(*)=O.CCCCC/C=C\C/C=C\C/C=C\C/C=C\CCCC(=O)SCCNC(=O)CCNC(=O)[C@H](O)C(C)(C)COP(=O)([O-])OP(=O)([O-])OC[C@H]1O[C@@H](N2C=NC3=C2N=CN=C3N)[C@H](O)[C@@H]1OP(=O)([O-])[O-]>>*N[C@@H](CSC(=O)CCC/C=C\C/C=C\C/C=C\C/C=C\CCCCC)C(*)=O.CC(C)(COP(=O)([O-])OP(=O)([O-])OC[C@H]1O[C@@H](N2C=NC3=C2N=CN=C3N)[C@H](O)[C@@H]1OP(=O)([O-])[O-])[C@@H](O)C(=O)NCCC(=O)NCCS
Status: approved, chemically balanced.
Gene Ontology function: GO:0140441 protein-cysteine S-arachidonoyltransferase activity
Specific form of: L-cysteinyl-[protein] + an acyl-CoA = an S-acyl-L-cysteinyl-[protein] + CoA (RHEA:63372)

Literature: PMID:22247542
